MNXR121079: reaction in the MetaNetX namespace

Reaction: 2-methyl-1,2-butanediol + NADP(+) + H2O = H(+) + 2-methylbutan-2-ol + O2 + NADPH
Mass and charge balanced.
Compounds:
- 2-methyl-1,2-butanediol (MNXM164148; chebi:131357), C5H12O2, charge 0, SMILES CCC(C)(O)CO
- NADP(+) (MNXM5; chebi:58349), C21H25N7O17P3, charge -3, SMILES NC(=O)C1=CC=C[N+]([C@@H]2O[C@H](COP(=O)([O-])OP(=O)([O-])OC[C@H]3O[C@@H](N4C=NC5=C4N=CN=C5N)[C@H](OP(=O)([O-])[O-])[C@@H]3O)[C@@H](O)[C@H]2O)=C1
- H2O (WATER; mnx:WATER), H2O, charge 0, SMILES [H]O[H]
- H(+) (MNXM1; mnx:PROTON), H, charge 1, SMILES [H+]
- 2-methylbutan-2-ol (MNXM42002; chebi:132750), C5H12O, charge 0, SMILES CCC(C)(C)O
- O2 (MNXM735438; chebi:15379), O2, charge 0, SMILES O=O
- NADPH (MNXM738702; chebi:57783), C21H26N7O17P3, charge -4, SMILES NC(=O)C1=CN([C@@H]2O[C@H](COP(=O)([O-])OP(=O)([O-])OC[C@H]3O[C@@H](N4C=NC5=C4N=CN=C5N)[C@H](OP(=O)([O-])[O-])[C@@H]3O)[C@@H](O)[C@H]2O)C=CC1
EC numbers: 1.14.13.M41

The same reaction in each source database:
- MetaCyc RXN-17666: tert-amyl alcohol + dioxygen + NADPH + H+ = 2-methyl-butane-1,2-diol + NADP+ + H2O
- ModelSEED rxn41236: NADPH + O2 + H+ + 2-methyl-2-butanol = H2O + NADP + 2-methyl-1,2-butanediol
